Peptidoglycan biosynthesis in Vibrio vulnificus (strain CMCP6)

Class: Cell wall biogenesis

Member: D-alanine--D-alanine ligase, gene ddl (VV2_0280), UniProt Q8D781, EC 6.3.2.4
  2 D-alanine + ATP = D-alanyl-D-alanine + ADP + phosphate + H(+) [RHEA:11224]
  Cofactors: Mg(2+), Mn(2+)
  Location: Cytoplasm
  Function: Cell wall formation.
  Evidence for the pathway: by sequence model
Member: Phospho-N-acetylmuramoyl-pentapeptide-transferase, gene mraY (VV1_0581), UniProt Q8DEK7, EC 2.7.8.13
  UDP-N-acetyl-alpha-D-muramoyl-L-alanyl-gamma-D-glutamyl-meso-2,6-diaminopimeloyl-D-alanyl-D-alanine + di-trans,octa-cis-undecaprenyl phosphate = di-trans,octa-cis-undecaprenyl diphospho-N-acetyl-alpha-D-muramoyl-L-alanyl-D-glutamyl-meso-2,6-diaminopimeloyl-D-alanyl-D-alanine + UMP [RHEA:28386]
  Cofactors: Mg(2+)
  Location: Cell inner membrane; Multi-pass membrane protein
  Function: Catalyzes the initial step of the lipid cycle reactions in the biosynthesis of the cell wall peptidoglycan: transfers peptidoglycan precursor phospho-MurNAc-pentapeptide from UDP-MurNAc-pentapeptide onto the lipid carrier undecaprenyl phosphate, yielding undecaprenyl-pyrophosphoryl-MurNAc-pentapeptide, known as lipid I.
  Evidence for the pathway: by sequence model
Member: UDP-N-acetylglucosamine 1-carboxyvinyltransferase, gene murA (VV1_0679), UniProt Q8DEB6, EC 2.5.1.7
  phosphoenolpyruvate + UDP-N-acetyl-alpha-D-glucosamine = UDP-N-acetyl-3-O-(1-carboxyvinyl)-alpha-D-glucosamine + phosphate [RHEA:18681]
  Location: Cytoplasm
  Function: Cell wall formation. Adds enolpyruvyl to UDP-N-acetylglucosamine.
  Evidence for the pathway: by sequence model
Member: UDP-N-acetylenolpyruvoylglucosamine reductase, gene murB (VV1_1197), UniProt Q8DD33, EC 1.3.1.98
  UDP-N-acetyl-alpha-D-muramate + NADP(+) = UDP-N-acetyl-3-O-(1-carboxyvinyl)-alpha-D-glucosamine + NADPH + H(+) [RHEA:12248]
  Cofactors: FAD
  Location: Cytoplasm
  Function: Cell wall formation.
  Evidence for the pathway: by sequence model
Member: UDP-N-acetylmuramate--L-alanine ligase, gene murC (VV1_0577), UniProt Q8DEL1, EC 6.3.2.8
  UDP-N-acetyl-alpha-D-muramate + L-alanine + ATP = UDP-N-acetyl-alpha-D-muramoyl-L-alanine + ADP + phosphate + H(+) [RHEA:23372]
  Location: Cytoplasm
  Function: Cell wall formation.
  Evidence for the pathway: by sequence model
Member: UDP-N-acetylmuramoylalanine--D-glutamate ligase, gene murD (VV1_0580), UniProt Q8DEK8, EC 6.3.2.9
  UDP-N-acetyl-alpha-D-muramoyl-L-alanine + D-glutamate + ATP = UDP-N-acetyl-alpha-D-muramoyl-L-alanyl-D-glutamate + ADP + phosphate + H(+) [RHEA:16429]
  Location: Cytoplasm
  Function: Cell wall formation. Catalyzes the addition of glutamate to the nucleotide precursor UDP-N-acetylmuramoyl-L-alanine (UMA).
  Evidence for the pathway: by sequence model
Member: UDP-N-acetylmuramoyl-L-alanyl-D-glutamate--2,6-diaminopimelate ligase, gene murE (VV1_0583), UniProt Q8DEK5, EC 6.3.2.13
  UDP-N-acetyl-alpha-D-muramoyl-L-alanyl-D-glutamate + meso-2,6-diaminopimelate + ATP = UDP-N-acetyl-alpha-D-muramoyl-L-alanyl-gamma-D-glutamyl-meso-2,6-diaminopimelate + ADP + phosphate + H(+) [RHEA:23676]
  Cofactors: Mg(2+)
  Location: Cytoplasm
  Evidence for the pathway: by sequence model
Member: UDP-N-acetylglucosamine--N-acetylmuramyl-(pentapeptide) pyrophosphoryl-undecaprenol N-acetylglucosamine transferase, gene murG (VV1_0578), UniProt Q8DEL0, EC 2.4.1.227
  di-trans,octa-cis-undecaprenyl diphospho-N-acetyl-alpha-D-muramoyl-L-alanyl-D-glutamyl-meso-2,6-diaminopimeloyl-D-alanyl-D-alanine + UDP-N-acetyl-alpha-D-glucosamine = di-trans,octa-cis-undecaprenyl diphospho-[N-acetyl-alpha-D-glucosaminyl-(1->4)]-N-acetyl-alpha-D-muramoyl-L-alanyl-D-glutamyl-meso-2,6-diaminopimeloyl-D-alanyl-D-alanine + UDP + H(+) [RHEA:31227]
  Location: Cell inner membrane; Peripheral membrane protein; Cytoplasmic side
  Function: Cell wall formation. Catalyzes the transfer of a GlcNAc subunit on undecaprenyl-pyrophosphoryl-MurNAc-pentapeptide (lipid intermediate I) to form undecaprenyl-pyrophosphoryl-MurNAc-(pentapeptide)GlcNAc (lipid intermediate II).
  Evidence for the pathway: by sequence model
Member: Glutamate racemase, gene murI (VV1_1175), UniProt Q8DD39, EC 5.1.1.3
  L-glutamate = D-glutamate [RHEA:12813]
  Evidence for the pathway: by sequence model
